yhcQ
Bacillus subtilis 168, DBTBS 4.1

Genes
Genes Synonyms Direction Genome position Function COG ID
yhcQ
- 990612..991265 COG5577M

Operon evidence: upstream and downstream genes are on the opposite strand
Reference: Wang S, et al. (2006)

Promoters

Binding factor Regulation Location Absolute position Binding seq.(cis-element) Experimental evidence
SigG Promoter -39:+30 991263..991331 TTCTGCATAATACACGGCAGACTGACACAAAATACAGCTGATCTGAAAAAAAAGGAGGAATTCGGTTTG Wang S, et al. (2006): AR, Race-PCR

Terminator

No Data
